Complex: MRN double-strand break repair complex
Organism: Schizosaccharomyces pombe 972h-
Complex Portal accession: CPX-10302
Also called: Mre11-Rad50-Nbs1 complex; Mre11 complex
Assembly: Heterohexamer

Endo- and exonuclease complex that plays a central role in double-strand break (DSB) repair, DNA recombination, maintenance of telomere integrity and meiosis via non-homologous end joining and homologous recombination.. The complex possesses both single-strand endonuclease activity and double-strand-specific 3'-5' exonuclease activity, which are provided by MRE11. Mre11 and Rad50 form an ATP-regulated nuclease that senses DSBs and tethers DNA ends in close proximity via long Rad50 coiled-coil domains.

Properties: The Nbs1 subunits stretch around the outside of the nuclease domains of Mre11, with one subunit additionally bridging and locking the flexible Mre11 dimer via a highly conserved asymmetrical binding motif.

Gene Ontology: nucleus (GO:0005634); DNA endonuclease activity (GO:0004520); double-stranded DNA binding (GO:0003690); ATP hydrolysis activity (GO:0016887); single-stranded DNA 3'-5' DNA exonuclease activity (GO:0008310); double-strand break repair (GO:0006302); meiotic DNA double-strand break formation (GO:0042138); Mre11 complex (GO:0030870)

Components:
manganese(2+) (CHEBI:29035), 4 copies
zinc(2+) (CHEBI:29105), 1 copy
nbs1 (DNA repair and telomere maintenance protein nbs1, UniProt O43070), 2 copies
rad32 (Double-strand break repair protein rad32, UniProt Q09683), 2 copies
rad50 (DNA repair protein rad50, UniProt Q9UTJ8), 2 copies

EC: 3.6, 3.1
Rhea reactions: RHEA:13065
PDB structures: 4FBK, 4FBQ, 4FCX, 4FBW
Evidence: biological system reconstruction evidence based on inference from background scientific knowledge used in manual assertion (ECO:0005547)
References: PMID 22705791